flagellum-specific ATP synthase
KEGG ortholog K02412
Symbol: fliI
EC: 7.4.2.8

## Pathways
Flagellar assembly (map02040)

## Functional classification
KEGG Orthology (KO) > Brite Hierarchies > Protein families: signaling and cellular processes > Secretion system
KEGG Orthology (KO) > Brite Hierarchies > Protein families: signaling and cellular processes > Bacterial motility proteins
Enzymes > 7. Translocases > 7.4  Catalysing the translocation of amino acids and peptides > 7.4.2  Linked to the hydrolysis of a nucleoside triphosphate > 7.4.2.8  protein-secreting ATPase
Secretion system > Type III secretion system > Flagellar export apparatus
Bacterial motility proteins > Flagellar system > Flagellar assembly proteins > Type-III secretion

## Genes in model organisms
Escherichia coli K-12 MG1655: fliI
Bacillus subtilis subsp. subtilis 168: fliI
Pseudomonas aeruginosa PAO1: fliI

## Cross-references
COG: COG1157
GO: 0008564
TC: 3.A.6.2 3.A.6.3

## References
Vogler AP et al. Salmonella typhimurium mutants defective in flagellar filament regrowth and sequence similarity of FliI to F0F1, vacuolar, and archaebacterial ATPase subunits. J Bacteriol 173:3564-72 (1991) PMID:1646201
Stephens C et al. Identification of the fliI and fliJ components of the Caulobacter flagellar type III protein secretion system. J Bacteriol 179:5355-65 (1997) PMID:9286988
